COX4I2 (Homo sapiens): relations recorded in Recon X
The pairs below are inferred automatically from reactions and complexes. Any citations are for those, not for the pair itself.

COX4I2 catalyses a step that follows the step catalysed by ALDH1B1 [PMID 10453733, 10869362, 11047755, 12241082]; ALDH2 [PMID 10453733, 10869362, 11047755, 12241082]; ALDH3A2 [PMID 10453733, 10869362, 11047755, 12241082]; ALDH7A1 [PMID 10453733, 10869362, 11047755, 12241082]; ALDH9A1 [PMID 10453733, 10869362, 11047755, 12241082]; CYB5D1 [PMID 10869362, 12241082, 18831974]; SUOX [PMID 10869362, 12241082, 14729666]; VNN1 [PMID 10453733, 10869362, 11047755, 12241082]; VNN2 [PMID 10453733, 10869362, 11047755, 12241082]; VNN3P [PMID 10453733, 10869362, 11047755, 12241082].
COX4I2 catalyses a step that precedes the step catalysed by ALDH1B1 [PMID 10453733, 10869362, 11047755, 12241082]; ALDH2 [PMID 10453733, 10869362, 11047755, 12241082]; ALDH3A2 [PMID 10453733, 10869362, 11047755, 12241082]; ALDH7A1 [PMID 10453733, 10869362, 11047755, 12241082]; ALDH9A1 [PMID 10453733, 10869362, 11047755, 12241082]; CYB5D1 [PMID 10869362, 12241082, 18831974]; SOD2 [PMID 9376114, 10869362, 12241082, 12649272]; SUOX [PMID 10869362, 12241082, 14729666]; VNN1 [PMID 10453733, 10869362, 11047755, 12241082]; VNN2 [PMID 10453733, 10869362, 11047755, 12241082]; VNN3P [PMID 10453733, 10869362, 11047755, 12241082].
COX4I2 controls consumption of ferrocytochrome c [PMID 10869362, 12241082].
COX4I2 controls production of ferricytochrome c [PMID 10869362, 12241082]; superoxide [PMID 10869362, 12241082].
COX4I2 is in a complex with COX4I1; COX5A; COX5B; COX6A1; COX6A2; COX6B1; COX6B2; COX6C; COX7A1; COX7A2; COX7A2L; COX7B; COX7B2; COX7C; COX8A; COX8C.